MNXR158012: 3 hydroxyacyl CoA dehydrogenase 3 oxo 6acetylthiohexanoyl CoA

Reaction: 3 Hydroxy 6 acetylthiohexanoyl CoA + NAD(+) = 3 Oxo 6 acetylthiohexanoyl CoA + NADH
Not balanced or not checked.

The same reaction in each source database:
- BiGG HACD19i (3 hydroxyacyl CoA dehydrogenase 3 oxo 6acetylthiohexanoyl CoA): H+ + Nicotinamide adenine dinucleotide - reduced + 3 Oxo 6 acetylthiohexanoyl CoA = Nicotinamide adenine dinucleotide + 3 Hydroxy 6 acetylthiohexanoyl CoA
